Lipopolysaccharide biosynthesis in Nitrosococcus oceani (strain ATCC 19707 / BCRC 17464 / JCM 30415 / NCIMB 11848 / C-107)

Class: Bacterial outer membrane biogenesis

Member: 2-dehydro-3-deoxyphosphooctonate aldolase, gene kdsA (Noc_0851), UniProt Q3JCT2, EC 2.5.1.55
  D-arabinose 5-phosphate + phosphoenolpyruvate + H2O = 3-deoxy-alpha-D-manno-2-octulosonate-8-phosphate + phosphate [RHEA:14053]
  Location: Cytoplasm
  Evidence for the pathway: by sequence model
Member: 3-deoxy-manno-octulosonate cytidylyltransferase, gene kdsB (Noc_2840), UniProt Q3J7B0, EC 2.7.7.38
  3-deoxy-alpha-D-manno-oct-2-ulosonate + CTP = CMP-3-deoxy-beta-D-manno-octulosonate + diphosphate [RHEA:23448]
  Location: Cytoplasm
  Function: Activates KDO (a required 8-carbon sugar) for incorporation into bacterial lipopolysaccharide in Gram-negative bacteria.
  Evidence for the pathway: by sequence model
